Structural Pathway of Interleukin 1 (IL-1) Initiated Signaling Reveals Mechanisms of Oncogenic Mutations and SNPs in Inflammation and Cancer
The Structural Pathway of Interleukin 1 (IL-1) Initiated Signaling Reveals Mechanisms of Oncogenic Mutations and SNPs in Inflammation and Cancer. Saliha Ece Acuner Ozbabacan, et al. PLoS Comput Biol. 2014 Feb;10(2):e1003470. PMC3923659, Figure 1

In this simplified diagram of the IL-1 signaling pathway, the signal initiates by the recognition of cytokines by IL-1 receptors and propagates via multiple sub-pathways involving family homologs or alternate pathways to activate transcription factors downstream.

Automatic matches of the figure's words to Homo sapiens gene names (unchecked): MAP2K5, MAP2K6, MAPK12, MAP3K21, MAP2K1, MAP2K2, IL1A, CHUK, MAP3K1, MAP3K3, MAP3K4, MAPK14, IL1B, MAP2K7, IKBKB, MAPK10, MAP2K3, MAPK13, MAP3K12, MAP3K19, NFKBIB, NFKBIA, MAP2K4, MAP3K2, MAP3K8, IL1R1, IL1RAP, MAPK8, MAPK9, MAP3K7, IKBKG, MAPK3, MAPK1, MAP3K14, TAOK2, BRAF, MAPK11, MAP3K10, MAP3K9, ARAF, MAP3K15, TAOK3, MAP3K5, MAP3K6, MAP3K11, MAP3K20, TAOK1, MAP3K13, RAF1
